Pathway figure: Interactions of anti-inflammatory signaling pathways and carotenoids
Paper: A Review of the Biological Activities of Microalgal Carotenoids and Their Potential Use in Healthcare and Cosmetic Industries. Ramaraj Sathasivam, et al. Mar Drugs. 2018 Jan;16(1):26. PMC5793074, F5

Caption: Schematic diagram of the interactions of anti-inflammatory signaling pathways and carotenoids. In the cytoplasm during the resting stage the NF-κB (nuclear factor-κB) is inactivated, which is bound to its inhibitory protein IκB (inhibitor of kappa B). During oxidative stress, inflammatory cytokines, or hypoxia, IκB protein is phosphorylated by the IKK (IκB kinase) complex, which leads to the ubiquitination and proteasomal degradation of IκB protein. At this time NF-κB was released which will migrate to the nucleus and the transcription of inflammatory mediators will start. It is assumed that carotenoids and their metabolites may interact with cysteine residues of the IKK and/or NF-κB subunits, which will inhibit the NF-κB pathway. In cytosol the Nrf2 (Nuclear factor (erythroid-derived 2)-like 2) is kept inactive by Keap1 (kelch-like ECH-associated protein 1) especially by poly-ubiquitination and rapid degradation through the proteasome. During redox imbalance, the Keap1-Nrf2 complex is disturbed, which leads to dissociation of Nrf2 from the complex. This Nrf2 migrates to the nucleus, which will induce the transcription of antioxidant and detoxifying enzymes, which promote cell protection. Carotenoids and their metabolites may interact with Keap1 by changing its physical properties. MAPK (mitogen-activated protein kinase) refers to a family of serine/threonine protein kinases. MAPK signaling cascades undergo consecutive and sequential step. MAPKs are phosphorylated and activated by MAPK-kinases (MAPKKs), which are further phosphorylated and activated by MAPKK-kinases (MAPKKKs). The MAPKKKs are in turn activated by interaction with small GTPases and/or other protein kinases family, which connect the MAPK module to cell surface receptors or external stimuli. However, it is still remains unclear how the carotenoids interact with the MAPK signaling pathway. COX—cyclooxygenase; GPx—glutathione peroxidase; GTP—guanine triphosphate; HO-1—heme oxygenase-1; IL-6—interleukin-6; iNOS—nitric oxide synthase 2; RAS—rat sarcoma; ROS—reactive oxygen species; SOD—superoxide dismutase; NQO1—NAD(P)H: quinone oxidoreductase 1.
